Parageobacillus thermoglucosidasius NCIMB 11955 genome-scale model (BioModels BIOMD0000001084): 00250 - Alanine, aspartate and glutamate metabolism
Organism: Parageobacillus thermoglucosidasius
28 reactions and 35 genes.

- H2O + NAD+ + L-Glutamate 5-semialdehyde -> L-Glutamate + NADH + 2 H+ in the cytosol. L-glutamate gamma-semialdehyde:NAD+ oxidoreductase (EC 1.2.1.88), encoded by RTMO00400. Rhea 30235; KEGG R00245; MetaNetX MNXR103352.
- H2O + L-Glutamate + NAD+ -> Ammonium + 2-Oxoglutarate + NADH + H+ in the cytosol. L-glutamate:NAD+ oxidoreductase (deaminating) (EC 1.4.1.2, 1.4.1.3), encoded by RTMO00422 or RTMO02528. Rhea 15133; KEGG R00243; MetaNetX MNXR100085.
- 2-Oxoglutarate + NADPH + L-Glutamine + H+ -> 2 L-Glutamate + NADP+ in the cytosol. L-Glutamate:NADP+ oxidoreductase (transaminating) (EC 1.4.1.13), encoded by RTMO00694 or RTMO01425 or RTMO01424. Rhea 15501; KEGG R00114; MetaNetX MNXR100291.
- Ammonium + ATP + L-Glutamate -> L-Glutamine + H+ + ADP + Orthophosphate in the cytosol. L-Glutamate:ammonia ligase (ADP-forming) (EC 6.3.1.2), encoded by RTMO04469. Rhea 16169; KEGG R00253; MetaNetX MNXR100024.
- H2O + 2 ATP + HCO3- + L-Glutamine -> Carbamoyl phosphate + L-Glutamate + H+ + 2 ADP + Orthophosphate in the cytosol. HCO3-:L-glutamine amido-ligase (ADP-forming, carbamate-phosphorylating) (EC 6.3.5.5), encoded by RTMO04125 or RTMO03815 or RTMO03813 or RTMO04126. Rhea 18633; KEGG R00575; MetaNetX MNXR96485.
- Carbamoyl phosphate + L-Aspartate -> N-Carbamoyl-L-aspartate + 2 H+ + Orthophosphate in the cytosol. carbamoyl-phosphate:L-aspartate carbamoyltransferase (EC 2.1.3.2), encoded by RTMO04123. Rhea 20013; KEGG R01397; MetaNetX MNXR96080.
- 2-Oxoglutarate + L-Aspartate <-> L-Glutamate + Oxaloacetate in the cytosol. L-Aspartate:2-oxoglutarate aminotransferase (EC 2.6.1.1), encoded by RTMO03310 or RTMO04309. Rhea 21824; KEGG R00355; MetaNetX MNXR96079.
- H2O + ATP + L-Aspartate + L-Glutamine -> Pyrophosphate + L-Asparagine + AMP + L-Glutamate + H+ in the cytosol. L-aspartate:L-glutamine amido-ligase (AMP-forming) (EC 6.3.5.4), encoded by RTMO05051 or RTMO02982. Rhea 12228; KEGG R00578; MetaNetX MNXR96059.
- H2O + L-Asparagine -> Ammonium + L-Aspartate in the cytosol. L-Asparagine amidohydrolase (EC 3.5.1.38, 3.5.5.4, 3.5.1.1), encoded by RTMO04284. Rhea 21016; KEGG R00485; MetaNetX MNXR96056.
- H2O + L-Aspartate + Oxygen -> Ammonium + H2O2 + Oxaloacetate in the cytosol. L-Aspartic acid:oxygen oxidoreductase (deaminating) (EC 1.4.3.2, 1.4.3.16), encoded by RTMO03769. Rhea 19025; KEGG R00357; MetaNetX MNXR96088.
- L-Aspartate + Oxygen -> Iminoaspartate + H2O2 + H+ in the cytosol. L-aspartate:oxygen oxidoreductase (EC 1.4.3.16), encoded by RTMO03769. Rhea 25876; KEGG R00481; MetaNetX MNXR96094.
- Ammonium + ATP + L-Aspartate -> Pyrophosphate + L-Asparagine + AMP + H+ in the cytosol. L-aspartate:ammonia ligase (AMP-forming) (EC 6.3.1.1, 6.3.5.4), encoded by RTMO02982 or RTMO05051. Rhea 11372; KEGG R00483; MetaNetX MNXR96060.
- L-Aspartate + H+ -> CO2 + beta-Alanine in the cytosol. L-aspartate 1-carboxy-lyase (beta-alanine-forming) (EC 4.1.1.15, 4.1.1.11), encoded by RTMO03562 or RTMO04306 or RTMO03561. Rhea 19497; KEGG R00489; MetaNetX MNXR96077.
- 2-Oxoglutarate + beta-Alanine -> 3-Oxopropanoate + L-Glutamate in the cytosol. beta-alanine:2-oxoglutarate aminotransferase (EC 2.6.1.19, 2.6.1.55), encoded by RTMO01695 or RTMO01698. Rhea 30699; KEGG R00908; MetaNetX MNXR95862.
- IMP + GTP + L-Aspartate -> GDP + 2 H+ + N6-(1,2-Dicarboxyethyl)-AMP + Orthophosphate in the cytosol. IMP:L-aspartate ligase (GDP-forming) (EC 6.3.4.4), encoded by RTMO02869. Rhea 15753; KEGG R01135; MetaNetX MNXR95495.
- N6-(1,2-Dicarboxyethyl)-AMP <-> Fumarate + AMP + H+ in the cytosol. N6-(1,2-dicarboxyethyl)AMP AMP-lyase (fumarate-forming) (EC 4.3.2.2), encoded by RTMO00380. Rhea 16853; KEGG R01083; MetaNetX MNXR95493.
- N-(L-Arginino)succinate <-> Fumarate + L-Arginine in the cytosol. 2-(Nomega-L-arginino)succinate arginine-lyase (fumarate-forming) (EC 4.3.2.1), encoded by RTMO02415. Rhea 24020; KEGG R01086; MetaNetX MNXR138059.
- 1-(5'-Phosphoribosyl)-5-amino-4-(N-succinocarboxamide)-imidazole <-> Fumarate + 3 H+ + 1-(5'-Phosphoribosyl)-5-amino-4-imidazolecarboxamide in the cytosol. 1-(5-Phosphoribosyl)-5-amino-4-(N-succinocarboxamide)-imidazole AMP-lyase (EC 4.3.2.2), encoded by RTMO00380. Rhea 23920; KEGG R04559; MetaNetX MNXR108966.
- Fumarate + L-Aspartate -> Iminoaspartate + Succinate + H+ in the cytosol. L-aspartate:succinate oxidoreductase (EC 1.4.3.16), encoded by RTMO06195.
- ATP + L-Citrulline + L-Aspartate -> Pyrophosphate + AMP + H+ + N-(L-Arginino)succinate in the cytosol. L-Citrulline:L-aspartate ligase (AMP-forming) (EC 6.3.4.5), encoded by RTMO02414. Rhea 10932; KEGG R01954; MetaNetX MNXR138060.
- L-Glutamine + D-Fructose 6-phosphate -> L-Glutamate + D-Glucosamine (gam6p_c) in the cytosol. L-glutamine:D-fructose-6-phosphate aminotransferase (hexose isomerizing) (EC 2.6.1.16), encoded by RTMO03239. Rhea 13237; KEGG R00768; MetaNetX MNXR106675.
- H2O + 5-Phospho-alpha-D-ribose 1-diphosphate + L-Glutamine -> Pyrophosphate + L-Glutamate + H+ + 5-Phosphoribosylamine in the cytosol. 5-phosphoribosylamine:diphosphate phospho-alpha-D-ribosyltransferase (glutamate-amidating) (EC 2.4.2.14), encoded by RTMO00385. Rhea 14905; KEGG R01072; MetaNetX MNXR100287.
- 2-Oxoglutarate + 4-Aminobutanoate -> Succinate semialdehyde + L-Glutamate in the cytosol. 4-aminobutanoate:2-oxoglutarate aminotransferase (EC 2.6.1.19), encoded by RTMO01695 or RTMO01698. Rhea 23352; KEGG R01648; MetaNetX MNXR95186.
- H2O + Succinate semialdehyde + NAD+ -> Succinate + NADH + 2 H+ in the cytosol. succinate-semialdehyde:NAD+ oxidoreductase (EC 1.2.1.16, 1.2.1.24), encoded by RTMO01756 or RTMO01696 or RTMO00273. Rhea 13217; KEGG R00713; MetaNetX MNXR104540.
- H2O + Succinate semialdehyde + NADP+ -> Succinate + NADPH + 2 H+ in the cytosol. succinate-semialdehyde:NADP+ oxidoreductase (EC 1.2.1.16, 1.2.1.79), encoded by RTMO01756 or RTMO01696 or RTMO00273. Rhea 13213; KEGG R00714; MetaNetX MNXR104541.
- H2O + NAD+ + L-Alanine -> Ammonium + Pyruvate + NADH + H+ in the cytosol. L-alanine:NAD+ oxidoreductase (deaminating) (EC 1.4.1.1), encoded by RTMO02817 or RTMO03185. Rhea 18405; KEGG R00396; MetaNetX MNXR95687.
- 2 H2O + NAD+ + (S)-1-Pyrroline-5-carboxylate -> L-Glutamate + NADH + H+ in the cytosol. (S)-1-pyrroline-5-carboxylate:NAD+ oxidoreductase (EC 1.5.1.12, 1.2.1.88), encoded by RTMO00400. Rhea 16417; KEGG R00707; MetaNetX MNXR102301.
- Ammonium + CO2 + ATP -> Carbamoyl phosphate + H+ + ADP in the cytosol. carbamoyl-phosphate synthase (ammonia) (EC 6.3.4.16), encoded by RTMO04125 or RTMO04126 or RTMO03813 or RTMO03815. Rhea 18029; KEGG R07641; MetaNetX MNXR96486.